kurarinol
Mus musculus, Comparative Toxicogenomics Database, MeSH C526229

Kurarinol results in decreased expression of protein:
- Bcl2l1, Ccnd1, Mcl1 (PMID 24997323)

Kurarinol results in decreased expression of mRNA:
- Bcl2l1, Mcl1 (PMID 24997323)

Kurarinol results in increased activity of protein:
- Casp3 (PMID 24997323)

Kurarinol results in decreased phosphorylation of protein:
- Stat3 (PMID 24997323)

Interactions in context:
- kurarinol inhibits the reaction [STAT3 protein binds to BCL2L1 promoter] (PMID 24997323)

Effects on cell and tissue processes:
- kurarinol results in increased apoptotic DNA fragmentation, in Liver, Cell Line, Tumor (PMID 24997323)
- kurarinol results in increased apoptotic process, in Liver, Cell Line, Tumor (PMID 24997323)
- kurarinol results in decreased cell population proliferation, in Liver, Cell Line, Tumor (PMID 24997323)
- kurarinol results in increased negative regulation of mitotic cell cycle, in Liver, Cell Line, Tumor (PMID 24997323)
